L-tyrosine biosynthesis III

Organisms with evidence: Zea mays
Source: PlantCyc 17.0

Steps:
1. chorismate <=> prephenate (EC 5.4.99.5; CHORISMATEMUT-RXN)
   enzyme: GRMZM2G116087_P01 [Zea mays], encoded by GRMZM2G116087_P01; located in chloroplast stroma
   enzyme: chorismate mutase [Arabidopsis thaliana], encoded by AT1G69370; evidence: PMID 10564818, 8953244. Note: Three genes encoding chorismate mutase exist in Arabidopsis. AtCM1 and CM-3 are the plastidic isoforms, and AtCM2 the cytosolic isoform. The three genes are expressed in different tissues. In addition, AtCM1 is elicitor- and pathogen induced. Enzymatic activities of the three isoforms were demonstrated by complementing an E.coli and a yeast chorismate mutase-deficient strain. The enzymatic activities of AtCM1 and CM-3 are inhibited by phenylalanine and tyrosine, whereas the enzymatic activity of AtCM2 is not affected. Whilst the role of AtCM1 and CM-3 in tyrosine and phenylalanine biosynthesis is sound, the physiological role of AtCM2 is not clea
   enzyme: chorismate mutase [Zea mays], encoded by Zm00001d015509; located in cytosol
   enzyme: chorismate mutase [Arabidopsis thaliana], encoded by AT5G10870, AT3G29200; evidence: PMID 8953244, 10564818. Note: Three genes encoding chorismate mutase exist in Arabidopsis. AtCM1 and CM-3 are the plastidic isoforms, and AtCM2 the cytosolic isoform. The three genes are expressed in different tissues. In addition, AtCM1 is elicitor- and pathogen induced. Enzymatic activities of the three isoforms were demonstrated by complementing an E.coli and a yeast chorismate mutase-deficient strain. The enzymatic activities of AtCM1 and CM-3 are inhibited by phenylalanine and tyrosine, whereas the enzymatic activity of AtCM2 is not affected. Whilst the role of AtCM1 and CM-3 in tyrosine and phenylalanine biosynthesis is sound, the physiological role of AtCM2 is not clear.
2. prephenate + L-aspartate <=> L-arogenate + oxaloacetate (EC 2.6.1.78; PREPHENATE-ASP-TRANSAMINE-RXN)
   no enzyme is linked to this step in the database
3. prephenate + L-glutamate <=> L-arogenate + 2-oxoglutarate (EC 2.6.1.79; PREPHENATE-TRANSAMINE-RXN)
   enzyme: prephenate aminotransferase [Nicotiana sylvestris], gene not recorded
   enzyme: prephenate aminotransferase [Petunia x hybrida], gene not recorded
   enzyme: prephenate aminotransferase [Arabidopsis thaliana], encoded by AT2G22250; located in plastid
   follows step 1
4. L-arogenate + NAD+ => L-tyrosine + CO2 + NADH (EC 1.3.1.43; CYCLOHEXADIENYL-DEHYDROGENASE-RXN)
   enzyme: arogenate dehydrogenase [Zea mays], gene not recorded. Note: The corn arogenate dehydrogenase is strictly NAD-dependent, NADP is not active. The enzyme activity is feedback inhibited by tyrosine. Tyrosine at 1.0 mM reduced the activity by 50%.
   follows step 2

Genes (6): GRMZM2G116087_P01, AT1G69370, Zm00001d015509, AT5G10870, AT3G29200, AT2G22250

Identifier: PWY-6120
Pathway class: L-tyrosine Biosynthesis
References: PMID 12354106, 4206476, 4379953, 15171683, 2590341

Summary:
General Background The three aromatic amino acids, L-tryptophan, L-tyrosine, and L-phenylalanine, derived from the common precursor chorismate, are constituents of proteins, and precursors of many plant secondary metabolites. Two steps are required for conversion of prephenate to L-tyrosine: a dehydrogenation/decarboxylation and a transamination. Two possible routes for this conversion are known. In the route described in tyrosine biosynthesis I the decarboxylation occurs first, resulting in the intermediate 4-hydroxyphenylpyruvate, followed by a transamination to L-tyrosine. In the second route, described here, transamination occurs first, resulting in formation of L-arogenate, which is subsequently decarboxylated to L-tyrosine. While the first route has been confirmed in many microorganisms, including E.coli and yeast, some other bacteria, including cyanobacteria, as well as many plants, employ the arogenate route [PMID 4206476, 3298985]. The two routes have been reported to co-exist in many microorganisms. In addition, the 4-hydroxyphenylpyruvate route cannot be completely ruled out for plants based on these facts: 1) early studies detected prephenate dehydrogenase activity in mung bean shoots [PMID 4379953]. 2) the Arabidopsis arogenate dehydrogenase TyrAAT2 presents a weak prephenate dehydrogenase activity [PMID 12354106], even though the high Km for prephenate and low specific activity of prephenate dehydrogenase reaction indicates the reaction is unlikely physiologically significant. Two types of arogenate dehydrogenase are known, that utilze either NADP+ or NAD+. These two types are described by the pathways tyrosine biosynthesis II and tyrosine biosynthesis III, respectively. About This Pathway The two key reactions in this pathway are catalyzed by the enzymes prephenate aminotransferase and arogenate dehydrogenase, respectively. Arogenate is the branch-point and the immediate precursor for the synthesis of both tyrosine and phenylalanine. Arogenate dehydrogenase is the key enzyme channeling arogenate towards tyrosine synthesis. Its activity is strongly feedback inhibited by tyrosine. The Arabidopsis arogenate dehydrogenase [PMID 12354106], as well as the enzyme from the cyanobacterium Synechocystis sp. PCC 6803 [PMID 15171683], are strictly NADP-dependent (see tyrosine biosynthesis II). The enzymes from maize and the actinobacterium Actinoplanes missouriensis [PMID 2590341] are strictly NAD-dependent.
